Paper: PMC8705726
Pathway figure: Sesquiterpenoids Specially Produced by Fungi: Structures, Biological Activities, Chemical and Biosynthesis (2015–2020)
